Pathway: nitrogen metabolism
Organism: Antithamnion sp. (Red alga)

Class: Energy metabolism

Member: Ferredoxin-dependent glutamate synthase, gene gltB, UniProt Q06434, EC 1.4.7.1
  2 oxidized [2Fe-2S]-[ferredoxin] + 2 L-glutamate = L-glutamine + 2 reduced [2Fe-2S]-[ferredoxin] + 2-oxoglutarate + 2 H(+) [RHEA:12128]
  Cofactors: [3Fe-4S] cluster, FAD, FMN
  Location: Plastid, chloroplast stroma
